Dichloroacetic Acid
Mus musculus, Comparative Toxicogenomics Database, MeSH D003999

Dichloroacetic Acid results in increased expression of mRNA:
- Abca13, Abcb4, Abcc12, Abcc3, Abcd2, Abcd3, Abcg2, Abcg5, Abhd1, Abhd6, Acaa1a, Acaa1b, Acaca, Acad11, Acadm, Ackr4, Acnat2, Acot10, Acot12, Acot2, Acot3, Acot4, Acot5, Acot6, Acot8, Acox1, Acsl1, Acsl3, Acsl4, Acss3, Actg1, Adam11, Adam30, Adamts15, Adgrf3, Adra1a, Aen, Gpat3, Aifm2, Aig1, Airn, Akap14, Akr1c19, Aldh1a1, Aldh3a2, Aldob, Alpl, Amelx, Amigo2, Angptl4, Ankle1, Ankmy1, Ankrd35, Ankrd55, Anln, Ano3, Apoc2, Aqp3, Arhgap11a, Arpp19, Arrdc3, Asb17, Asns, Aspa, Atf3, Atp10d, Atp8b5, Avil, B4galnt4, Bag2, Bard1, Bcl11a, Bdnf, Bhlhb9, Bhlhe41, Birc5, Bmp8b, Bmper, Bnipl, Brinp1, Bst1, Btbd8, Btg3, Bub1, Bub1b, C1qtnf4, Calhm5, Casp4, Casp8, Cbfa2t3, Ccdc112, Ccdc120, Ccl17, Ccl2, Ccl22, Ccn5, Ccna2, Ccnb1, Ccnb2, Ccnd1, Ccne1, Ccr7, Cd101, Cd36, Cd79b, Cd8a, Cda, Cdc20, Cdc25c, Cdca3, Cdk3, Cdkl3, Cdkl4, Cdkn2a, Cela3b, Cenpe, Cenpi, Cenpm, Cenpn, Cenpw, Cep55, Cerkl, Cers6, Ces2c, Chaf1a, Chdh, Chkb, Chmp4c, Chrna2, Chrna4, Chrna9, Chrnb2, Chtf18, Ckap2, Ckap2l, Clec4e, Clstn3, Cmbl, Cntnap5b, Col7a1, Cops6, Corin, Cpa1, Cpt2, Crat, Creg1, Crot, Csf2rb, Ctif, Ctps1 (PMID 28962523)
- Cxcr1, Cyp2a22, Cyp2a4, Cyp2a5, Cyp2b13, Cyp2b9, Cyp2c38, Cyp2c39, Cyp4a12b, Cyp4a14, Cyp4a31, Cyp4a32, Cyp4f39, Cyp7a1, Dab1, Dapk2, Dbi, Dbp, Dcdc2c, Dcun1d4, Ddhd2, Ddias, Decr1, Decr2, Defb1, Depdc1a, Dgkh, Dlec1, Dlgap2, Dlgap5, Dlx4, Dmrt2, Dnajb3, Dnmbp, Dtl, Dusp6, Dusp8, Dusp9, E2f8, Ech1, Eci1, Eci2, Ect2, Eda2r, Eepd1, Efna2, Egr1, Egr2, Elmod3, Elovl5, Elovl6, Enc1, Entpd5, Ephx1, Erich6, Esco2, Evpl, Exd1, F3, Fabp1, Fam110c, Fam131c, Fam50b, Sack1f, Fanci, Fasn, Fbf1, Fbxo47, Ffar4, Fgf21, Fgf9, Fhl4, Fign, Fignl1, Fitm1, Fitm2, Fjx1, Fmo4, Fos, Foxm1, Foxp2, Fscn2, Fst, Fzd6, G0s2, G6pdx, Gadd45a, Gadd45b, Gal3st1, Gale, Garem2, Garin1a, Gas2l3, Gbe1, Gcnt7, Gdf15, Gfi1, Glipr2, Gna12, Gnat1, Golm2, Gpam, Gpatch2l, Gpd1, Gpd2, Gpnmb, Gpr152, Gpr87, Grpel2, Gsta1, Gsta2, Gstm1, Gstm3, Gstm4, Gstt2, Gstt3, Gtse1, H1f1, H1f3, H1f5, H2ac13, H2ac15, H2bc14, H2bc15, H2bc23, H2bc24, H2bc26, H2bc7, H2-Eb2, H3c1, H3c10, H3c8, H4c11, H4c12, H4c2, H4c6, Hacd1, Hacd3, Hadhb, Hao2, Hapln1, Hdc, Hdgfl1, Hhipl2, Hic2, Hilpda, Hmgcs2, Hmmr, Hs3st6, Hsd17b11 (PMID 28962523)
- Hsdl2, Hspa2, Hspb1, Htatip2, Hunk, Igfbp1, Igsf23, Il17rb, Il1rn, Il20rb, Impa2, Inmt, Iqck, Iqgap3, Itga4, Jun, Junb, Jund, Katnal2, Kctd1, Kdsr, Kif20a, Kif20b, Mpp1, Kif22, Kif2c, Kif4, Klf11, Knstrn, Krt18, Krt23, Krt8, Lacc1, Lamb3, Lepr, Lgals4, Lif, Lig1, Lima1, Lipe, Lipg, Loricrin, Lpcat2b, Lpcat3, Lpin2, Lrfn3, Lrrc24, Lrrc4b, Ly6d, Lysmd2, Mab21l2, Mab21l3, Macroh2a3, Mapk10, Mapk13, Mapre3, Marcksl1-ps4, Marveld3, Mastl, Mat1a, Mcm5, Mcrip2, Me1, Meig1, Meltf, Mfsd2a, Mgll, Mgst3, Mid1, Mid1ip1, Miga2, Mindy4, Mis18bp1, Mmadhc, Mmd, Mogat1, Mrap, Mroh8, Mtap, Mtfr2, Mtnr1a, Mup2, Mybl1, Ncapg, Nceh1, Nckap5, Neil2, Nek11, Nek2, Neto2, Nfe2l2, Nim1k, Nipal1, Nkx2-6, Nme4, Nmrk1, Nos1ap, Npnt, Npr3, Nqo1, Nr1d1, Nr1d2, Nr1h4, Nuf2, Nxpe3, Odad4, Oip5, Olr1, Or10j5, Or2r3, Or2y1g, Or51ab3, Or5b94, Or5m5, Orm2, Ovgp1, Oxct2b, P2ry1, Pafah1b3, Palmd, Pank1, Paqr7, Pawr, Pax5, Pbk, Pcsk4, Pctp, Pde4d, Pdgfa, Pdk4, Pdp2, Pdpn, Pdzk1ip1, Peg10, Per3, Pex11a, Pex19, Pgc, Pgr, Phospho1, Pimreg, Pknox2, Pkp1, Pla2g10, Pld6, Plekha7, Plin2, Plin5, Plk3, Pmm1, Pnliprp1 (PMID 28962523)
- Pnpla5, Pparg, Ppcs, Ppfibp1, Ppfibp2, Ppp2r2d, Prc1, Prf1, Prkca, Prnd, Prpsap1, Prr15, Prrg4, Prss2, Prune1, Psat1, Pstpip1, Rab30, Rab44, Rab9, Racgap1, Rad51, Rad51b, Raet1d, Raet1e, Ralgapa2, Rarb, Rbpms, Rcan1, Rcor2, Rd3, Rdh16, Rdh18-ps, Reep2, Reg4, Relb, Retnlg, Retsat, Rfx4, Rgs16, Rhou, Rhpn2, Rimbp3, Riok2, Rlbp1, Rnf145, Rnf186, Rnf24, Rpl30, Rps6kl1, Rreb1, Rsad1, Rtl4, Rwdd2a, S100a10, S100a6, S100a8, S100a9, Samd4, Scd1, Scd3, Scnn1g, Scyl2, Sdcbp2, Sectm1a, Sele, Sema5b, Serinc2, Serpina7, Serpine1, Sftpa1, Sgk2, Sgo2a, Sgtb, Shisa9, Sipa1l2, Sit1, Slc16a11, Slc16a13, Slc16a5, Slc17a8, Slc18a1, Slc22a12, Slc22a14, Slc22a27, Slc22a5, Slc23a2, Slc24a1, Slc25a10, Slc25a20, Slc25a22, Slc25a30, Slc25a34, Slc25a47, Slc25a53, Slc28a1, Slc30a8, Slc35g1, Slc39a5, Slc52a2, Slc5a6, Slco4a1, Slurp1, Smcp, Smox, Smpd3, Smpd5, Snhg9, Snord35a, Snx20, Sorcs3, Sox5os3, Spag5, Spata17, Spata45, Spc25, Spdl1, Spon2, Sprr1a, Spsb4, Srebf1, Srxn1, Stac2, Stfa2, Stil, Sulf2, Sult2a7, Sybu, Syna, Syngr4, Synpo, Syt12, Taar1, Tacc3, Tas2r126, Tbc1d25, Tbcel, Tdrp, Tectb, Tef, Ten1, Tenm3, Tesmin, Tfrc, Tgm1, Thumpd3, Tkfc, Tlcd5, Tlr2, Tlr5 (PMID 28962523)
- Tmed5, Tmem132d, Tmem139, Tmem171, Tmem62, Tmem98, Tmtc2, Tnfrsf10b, Tnfrsf12a, Tnfrsf19, Tnfsf10, Tns2, Top2a, Tpx2, Traip, Trem3, Trim24, Trim59, Trim6, Triqk, Trpc5, Trpm4, Trpm6, Trpm8, Tsku, Ttk, Tubb6, Txnip, Ubap1, Ubc, Uck1, Ucp2, Ugdh, Ugt1a2, Ugt1a5, Ugt1a7c, Ugt1a9, Ugt2b35, Uhrf1, Umodl1, Unc5b, Unc79, Unc93a, Uox, Utp14b, Vldlr, Vmn1r184, Vmn1r32, Vmn1r4, Vmn1r54, Vnn1, Vpreb3, Vsig10l, Vtcn1, Vwa5b2, Wdr73, Wdr93, Wee1, Wipf3, Xkr9, Zan, Chchd2l2, Zfhx2, Zfp113, Zfp395, Zfp449, Zfp608, Zfp786, Zfp947, Zwilch (PMID 28962523)
- Acadl, Acot1, Cyp4a10, Ehhadh (PMID 23575800)
- Bbc3 (PMID 22705712)
- Myc (PMID 11532874)

Dichloroacetic Acid results in decreased expression of mRNA:
- A2m, Abca2, Acsm2, Actl9, Adam12, Adamts7, Adcy1, Adgrf1, Adgrl3, Adh6-ps1, Alas2, Alpk2, Amy1, Ankrd23, Antxr1, Aox3, Apcs, Apoa4, Apobec2, Apol9a, Arl13b, Asb2, Aspn, Atp10a, Atp11a, Atp1a2, B3galnt1, Bhlhe40, Bmf, Bok, C1ra, C1rb, C1s2, C2, C4a, C4b, C6, C7, C8a, C8b, C9, Cacna2d2, Cadm4, Capn3, Capn8, Carmil1, Cav3, Ccdc136, Ccdc149, Ccdc85a, Ccm2l, Ccn2, Cd209f, Cd4, Cdh16, Cdhr5, Cela1, Ces1b, Ces1c, Ces2a, Ces2b, Ces3a, Ces3b, Ces4a, Cfb, Cfh, Cfi, Chac1, Chodl, Ciart, Cilp2, Ckm, Ckmt2, Clec2h, Clic5, Clip4, Col27a1, Coro2a, Cpxm2, Creld2, Ctcflos, Ctnna3, Cxcl14, Cyp1a2, Cyp2c29, Cyp2c37, Cyp2c40, Cyp2c53-ps, Cyp2c54, Cyp2c55, Cyp2c67, Cyp2c68, Cyp2c69, Cyp2c70, Cyp2d12, Cyp39a1, Cyp3a44, Cyp4v3, Cyp7b1, Dcstamp, Dct, Ddit4, Derl3, Dkk4, Dnaaf3, Dnai1, Dnajb5, Dpep1, Dpp7, Dsg1c, Dzank1, Efhd1, Efr3b, Eif4ebp3, Elovl3, Enho, F11, F2, F5, Fabp3, Fabp5, Fam107a, Fam171b, Fam184a, Fam222a, Fam25a, Fam81a, Fbxl21, Fcamr, Fendrr, Fetub, Fgl1, Fkbp5, Fmn1, Fmn2, Fmo3, Fndc5, Fras1, Frs3os, Fzd8, Gabbr2, Gabrb3, Gad2, Gbp10, Gbp11, Gbp6, Gdf3, Gjc3, Gmds, Gna14 (PMID 28962523)
- Gng7, Gpr12, Gpr137b-ps, Gpr162, Gpr173, Gpr88, Gria1, Gria3, Grid1, Hba-a2, Hbb-b2, Hbb-bt, Hbb-y, Hc, Herpud1, Hgfac, Hif3a, Hpx, Hsd11b1, Hsd3b5, Hspa1a, Hspa1b, Hspb2, Hspb7, Ifi205, Ifi44l, Ifi47, Ifit1, Ifit3, Igf2, Ihh, Il1r1, Il22ra1, Il6ra, Inha, Iqub, Irf5, Irf7, Isg15, Itih1, Itih3, Itih4, Izumo4, Jade2, Jaml, Jdp2, Kantr, Kcnc4, Khdc1a, Kifc2, Klf10, Klf13, Klhl33, Klhl40, Klri2, Krtcap3, Lama3, Ldhd, Ldlrad2, Lifr, Lonrf3, Loxl4, Lpin1, Lrg1, Lrrc30, Lrrtm3, Lrtm1, Lsmem1, Ltb4r1, Map2k6, Map3k7cl, Mast3, Mchr1, Mcm10, Mdk, Me3, Meg3, Mfap4, Mfsd2b, Mlf1, Moxd1, Mrgpre, Mstn, Mt2, Muc6, Mug1, Mup10, Mup12, Mup15, Mup16, Mup17, Mup19, Mup21, Mup5, Mup8, Mup9, Mvk, Mx1, Mybpc1, Mybpc2, Mycn, Myh2, Mylpf, Myom3, Myoz1, N4bp2l1, Nat8, Nat8f5, Ncam2, Neb, Nfasc, Nfil3, Nlrp10, Nos1, Nox4, Nptx1, Nr0b2, Nrbp2, Nrep, Nuak2, Nucb2, Nuggc, Oas1b, Oas2, Oas3, Oasl2, Obp2a, Odad1, Odad3, Olfml1, Omd, Or51e2, Orm1, Orm3, Pacrg, Pck1, Pcp4l1, Pde6b, Pdia4, Pdia6, Pdlim4, Peli3, Per1, Pex5l, Phlda1, Pi15, Pianp, Pigr, Pitpnm3, Pitx3 (PMID 28962523)
- Plcd4, Ppard, Ppargc1a, Ppp1r1b, Ppp1r3b, Prl2c4, Prtn3, Pvalb, Pzp2, Rab38, Rbm20, Rdm1, Rgs4, Rian, Rsad2, Saa1, Saa4, Scara5, Scgb1c1, Scrn1, Sdc4, Sdf2l1, Sdr16c5, Sdr9c7, Selenbp2, Serpina11, Serpina12, Serpina1e, Serpina3k, Serpina4-ps1, Serpina9, Serpine2, Shank2, Slamf1, Slc10a2, Slc12a3, Slc13a3, Slc22a26, Slc22a28, Slc22a7, Slc25a35, Slc30a3, Slc38a5, Slc3a1, Slc46a3, Slc4a1, Slc6a7, Slc8a1, Slc8b1, Slc9a2, Slco1a1, Slco1a4, Slco2a1, Smim22, Snca, Sned1, Sntg2, Snx29, Snx32, Sparcl1, Spatc1l, Spry4, Sptb, Sqle, Sstr1, Sult1c2, Sult5a1, Syt3, Syt4, Syvn1, Tamalin, Tbx1, Tent5c, Tes, Tff3, Tgtp1, Them5, Tle2, Tmem182, Tmt1a2, Tnfaip8l1, Tnfsf12, Tnk1, Tnnt3, Tox, Trf, Trim34b, Trim43b, Tsc22d3, Tspyl2, Ttc39c, Ttll10, Ugt2b1, Ugt2b37, Ugt2b38, Usp2, Veph1, Vil1, Vmn2r29, Wfdc12, Wfdc15b, Wif1, Wnt9b, Xirp1, Zbtb16, Zdbf2, Zfp9 (PMID 28962523)
- Hif1a, Slc16a1, Slc2a1 (PMID 22705712)

Dichloroacetic Acid results in increased expression of protein:
- Casp3, Dffb, Trp53 (PMID 22705712)
- Jun, Myc (PMID 10774822)
- Cyp4a10 (PMID 15363585)
- Pcna (PMID 11284051)
- Tnf (PMID 20391627)

Dichloroacetic Acid results in decreased expression of protein:
- Bcl2, Slc16a1, Slc2a1, Tcirg1 (PMID 22705712)

Dichloroacetic Acid results in increased activity of protein:
- Cat (PMID 18493934)
- Mpo (PMID 20391627)
- Ppara (PMID 10581215)

Dichloroacetic Acid results in increased secretion of protein:
- Ifng, Il6 (PMID 22705712)

Dichloroacetic Acid results in decreased methylation of gene:
- Igf2 (PMID 15036762)
- Myc (PMID 11284051)

Dichloroacetic Acid results in decreased methylation of promoter:
- Jun, Myc (PMID 10774822)

Dichloroacetic Acid affects the expression of mRNA:
- Cxcl1 (PMID 28962523)

Dichloroacetic Acid results in decreased activity of protein:
- Gstz1 (PMID 11960676)

Dichloroacetic Acid results in decreased secretion of protein:
- Il10 (PMID 22705712)

Interactions in context:
- Dichloroacetic Acid inhibits the reaction [Glucose results in increased expression of ACTA2 protein] (PMID 39922521)
- Dichloroacetic Acid inhibits the reaction [Streptozocin results in increased expression of ACTA2 protein] (PMID 39922521)
- Dichloroacetic Acid inhibits the reaction [Streptozocin results in increased expression of ALB protein] (PMID 39922521)
- Dichloroacetic Acid inhibits the reaction [Glucose results in increased expression of CSN3 mRNA] (PMID 39922521)
- PPARA protein promotes the reaction [Dichloroacetic Acid results in increased expression of CYP4A10 protein] (PMID 15363585)
- Dichloroacetic Acid inhibits the reaction [Streptozocin results in increased expression of FN1 protein] (PMID 39922521)
- GSTZ1 protein affects the metabolism of Dichloroacetic Acid (PMID 15277241)
- GSTZ1 protein results in increased metabolism of Dichloroacetic Acid (PMID 20045428)
- Dichloroacetic Acid inhibits the reaction [Glucose results in increased expression of JUN mRNA] (PMID 39922521)
- [Dichloroacetic Acid results in decreased methylation of JUN promoter] which results in increased expression of JUN mRNA (PMID 10774822, 10774822)
- Methionine inhibits the reaction [Dichloroacetic Acid results in decreased methylation of JUN promoter] (PMID 10774822)
- Methionine inhibits the reaction [[Dichloroacetic Acid results in decreased methylation of JUN promoter] which results in increased expression of JUN mRNA] (PMID 10774822, 10774822)
- Chloroform inhibits the reaction [Dichloroacetic Acid results in decreased expression of MYC mRNA] (PMID 11532874)
- Chloroform inhibits the reaction [Dichloroacetic Acid results in decreased methylation of MYC gene] (PMID 11532874)
- Chloroform inhibits the reaction [Dichloroacetic Acid results in increased expression of MYC mRNA] (PMID 11532874)
- Chloroform promotes the reaction [Dichloroacetic Acid results in decreased methylation of MYC promoter] (PMID 16014735)
- [Dichloroacetic Acid results in decreased methylation of MYC promoter] which results in increased expression of MYC mRNA (PMID 10774822, 10774822)
- Methionine inhibits the reaction [[Dichloroacetic Acid results in decreased methylation of MYC promoter] which results in increased expression of MYC mRNA] (PMID 10774822, 10774822)
- Methionine inhibits the reaction [Dichloroacetic Acid results in increased expression of MYC protein] (PMID 10774822)
- Dichloroacetic Acid inhibits the reaction [Streptozocin results in decreased expression of NPHS1 protein] (PMID 39922521)
- Dichloroacetic Acid inhibits the reaction [Streptozocin results in decreased expression of NPHS2 protein] (PMID 39922521)
- Dichloroacetic Acid inhibits the reaction [Streptozocin results in increased expression of SLC16A7 protein] (PMID 39922521)
- Dichloroacetic Acid inhibits the reaction [Glucose results in increased expression of TBC1D9 mRNA] (PMID 39922521)
- Dichloroacetic Acid inhibits the reaction [Glucose results in decreased expression of TJP1 protein] (PMID 39922521)
- Dichloroacetic Acid inhibits the reaction [Streptozocin results in decreased expression of TJP1 protein] (PMID 39922521)
- TNF protein inhibits the reaction [Dichloroacetic Acid results in increased abundance of Superoxides] (PMID 15450858)
- Dichloroacetic Acid inhibits the reaction [Glucose results in increased expression of WNT7B mRNA] (PMID 39922521)

Effects on cell and tissue processes:
- Dichloroacetic Acid inhibits the reaction [Doxorubicin results in decreased aerobic respiration], in Induced Pluripotent Stem Cells, Myocytes, Cardiac, Cells, Cultured (PMID 29653124)
- Dichloroacetic Acid inhibits the reaction [Formaldehyde results in increased cell death], in Hippocampus, Cell Line (PMID 33259821)
- Dichloroacetic Acid results in decreased cell growth, in Macrophages, Cell Line (PMID 18493934)
- Glutathione inhibits the reaction [Dichloroacetic Acid results in decreased cell growth], in Macrophages, Cell Line (PMID 18493934)
- Dichloroacetic Acid results in decreased cell population proliferation, in Liver (PMID 28962523)
- Dichloroacetic Acid inhibits the reaction [[Formaldehyde affects cellular iron ion homeostasis] which results in increased abundance of Iron], in Hippocampus, Cell Line (PMID 33259821)
- Dichloroacetic Acid inhibits the reaction [Formaldehyde results in decreased cellular metabolic process], in Hippocampus, Cell Line (PMID 33259821)
- Dichloroacetic Acid inhibits the reaction [[Streptozocin affects creatinine metabolic process] which results in increased abundance of Creatinine], in Plasma (PMID 39922521)
- Dichloroacetic Acid results in decreased glutathione biosynthetic process, in Macrophages, Cell Line (PMID 18493934)
- Dichloroacetic Acid inhibits the reaction [[Formaldehyde affects glutathione metabolic process] which results in decreased abundance of Glutathione], in Hippocampus, Cell Line (PMID 33259821)
- Dichloroacetic Acid results in increased glutathione peroxidase activity, in Macrophages, Cell Line (PMID 18493934)
- Dichloroacetic Acid inhibits the reaction [[Streptozocin affects histone modification] which results in increased peptidyl-lysine modification], in Kidney Cortex (PMID 39922521)
- Dichloroacetic Acid inhibits the reaction [[Glucose affects lactate metabolic process] which results in increased abundance of Lactic Acid], in Podocytes, Cell Line, Transformed (PMID 39922521)
- Dichloroacetic Acid inhibits the reaction [[Streptozocin affects lactate metabolic process] which results in increased abundance of Lactic Acid], in Plasma (PMID 39922521)
- Dichloroacetic Acid inhibits the reaction [[Formaldehyde affects lipid catabolic process] which results in increased abundance of 4-hydroxy-2-nonenal], in Hippocampus, Cell Line (PMID 33259821)
- Dichloroacetic Acid inhibits the reaction [[Formaldehyde affects lipid catabolic process] which results in increased abundance of Malondialdehyde], in Hippocampus, Cell Line (PMID 33259821)
- Dichloroacetic Acid affects metabolic process, in Liver (PMID 28962523)
- Dichloroacetic Acid inhibits the reaction [Doxorubicin results in increased negative regulation of ATP biosynthetic process], in Induced Pluripotent Stem Cells, Myocytes, Cardiac, Cells, Cultured (PMID 29653124)
- Dichloroacetic Acid inhibits the reaction [Doxorubicin results in increased negative regulation of glycolytic process], in Induced Pluripotent Stem Cells, Myocytes, Cardiac, Cells, Cultured (PMID 29653124)
- Dichloroacetic Acid inhibits the reaction [[Formaldehyde affects reactive oxygen species metabolic process] which results in increased abundance of Reactive Oxygen Species], in Hippocampus, Cell Line (PMID 33259821)
- Dichloroacetic Acid results in increased superoxide dismutase activity, in Macrophages, Cell Line (PMID 18493934)
